Reaction: S-adenosyl-L-homocysteine (MNXM1102167) + 3,6-Dimethylsalicylyl-CoA (MNXM166108) + H(+) (MNXM1) = S-adenosyl-L-methionine (MNXM1363767) + 6-Methylsalicylyl-CoA (MNXM164375)
Mass and charge balanced.
Compounds:
- S-adenosyl-L-homocysteine (MNXM1102167; chebi:57856), C14H20N6O5S, charge 0, SMILES NC1=NC=NC2=C1N=CN2[C@@H]1O[C@H](CSCC[C@H]([NH3+])C(=O)[O-])[C@@H](O)[C@H]1O
- 3,6-Dimethylsalicylyl-CoA (MNXM166108; keggC:C21313), C30H44N7O18P3S, charge 0, SMILES CC1=C(O)C(C(=O)SCCNC(=O)CCNC(=O)[C@H](O)C(C)(C)COP(=O)(O)OP(=O)(O)OC[C@H]2O[C@@H](N3C=NC4=C3N=CN=C4N)[C@H](O)[C@@H]2OP(=O)(O)O)=C(C)C=C1
- H(+) (MNXM1; mnx:PROTON), H, charge 1, SMILES [H+]
- S-adenosyl-L-methionine (MNXM1363767; chebi:59789), C15H23N6O5S, charge 1, SMILES C[S+](CC[C@H]([NH3+])C(=O)[O-])C[C@H]1O[C@@H](N2C=NC3=C2N=CN=C3N)[C@H](O)[C@@H]1O
- 6-Methylsalicylyl-CoA (MNXM164375; keggC:C21312), C29H42N7O18P3S, charge 0, SMILES CC1=C(C(=O)SCCNC(=O)CCNC(=O)[C@H](O)C(C)(C)COP(=O)(O)OP(=O)(O)OC[C@H]2O[C@@H](N3C=NC4=C3N=CN=C4N)[C@H](O)[C@@H]2OP(=O)(O)O)C(O)=CC=C1

The same reaction in each source database:
- KEGG: S-Adenosyl-L-methionine + 6-Methylsalicylyl-CoA <=> S-Adenosyl-L-homocysteine + 3,6-Dimethylsalicylyl-CoA

Names: S-adenosyl-L-methionine:6-methylsalicylyl-CoA 3-C-methyltransferase
EC numbers: 2.1.1.-
Source identifiers: KEGG R11371
MetaNetX MNXR114668
